EED: pathway-derived functional interactions
Reactome functional interaction network. Organism: Homo sapiens.

EED acts on [catalysis, same complex, shared input] H3-3A, H3C1, H3C15, H4C1.
EED is acted on by [activation, same complex] HDAC3, NCOR1.
EED is acted on by [activation] GPS2, HOXA1, NCOR2, TBL1X, TBL1XR1.
EED is acted on by [catalysis, shared input] ASH2L, DPY30, KDM6A, KMT2C, KMT2D, NCOA6, PAGR1, PAXIP1, RBBP5, WDR5.
EED is acted on by [expression control, shared input] EP300.
EED is functionally linked, without direction, to [same complex, shared input] CBX1, DAXX, DNMT1, DNMT3A, DNMT3B, E2F6, EPC1, EZH2, PML, RBBP4, RBBP7, SUZ12, TFDP1.
EED is functionally linked, without direction, to [same complex] AEBP2, AJUBA, CTCF, JARID2, MTF2, PCGF2, PHF1, PHF19, RARA, RARB, RARG, RXRA, YY1.
EED is functionally linked, without direction, to [shared input] CREBBP, NCOA3, PAX6, POLR2A, POLR2B, POLR2C, POLR2D, POLR2E, POLR2F, POLR2G, POLR2H, POLR2I, POLR2J, POLR2K, POLR2L.
EED is inhibited by (-) [inhibition] TRIM28.